ubr1
Schizosaccharomyces pombe, Gene Ontology annotations (PomBase)

Regulator gene: SPBC19C7.02, N-end-recognizing protein, UBR ubiquitin-protein ligase E3 Ubr1

Targets (3):
- mei2 (SPAC27D7.03c), RNA-binding protein Mei2: target of ubiquitin protein ligase activity, mutant phenotype, PMID 11702950
- pap1 (SPAC1783.07c), DNA-binding transcription factor, oxidative stress-responsive Pap1/Caf3: target of ubiquitin protein ligase activity, mutant phenotype, PMID 23209828
- rhp6 (SPAC18B11.07c), ubiquitin-conjugating enzyme E2 2: target of ubiquitin protein ligase activity, mutant phenotype, PMID 23209828
